Pathway figure: Brief kynurenine pathway of tryptophan metabolism
Paper: A history of suicide attempts among individuals with schizophrenia is associated with tryptophan degradation via the salivary kynurenine pathway. Yi Yin, et al. BMC Psychiatry. 2025;25(NA). PMC12723944, F1

Caption: The brief kynurenine pathway of tryptophan metabolism. Note Cerebrospinal fluid (CSF) metabolite levels differ between individuals with and without a history of suicide attempts
